RHEA:83383: 3-oxo-(7Z)-octadecenoyl-CoA + CoA = (5Z)-hexadecenoyl-CoA + acetyl-CoA

Left side:
- 3-oxo-(7Z)-octadecenoyl-CoA [3-oxo-(7Z)-octadec-7-enoyl-CoA(4−)]: CHEBI:232901; formula C39H62N7O18P3S, charge -4; SMILES CCCCCCCCCC/C=C\CCCC(=O)CC(=O)SCCNC(=O)CCNC(=O)[C@H](O)C(C)(C)COP(=O)([O-])OP(=O)([O-])OC[C@H]1O[C@@H](n2cnc3c(N)ncnc32)[C@H](O)[C@@H]1OP(=O)([O-])[O-]
- CoA [coenzyme A(4−)]: CHEBI:57287; formula C21H32N7O16P3S, charge -4; SMILES CC(C)(COP(=O)([O-])OP(=O)([O-])OC[C@H]1O[C@@H](n2cnc3c(N)ncnc32)[C@H](O)[C@@H]1OP(=O)([O-])[O-])[C@@H](O)C(=O)NCCC(=O)NCCS
Right side:
- (5Z)-hexadecenoyl-CoA [(5Z)-hexadec-5-enoyl-CoA(4−)]: CHEBI:232908; formula C37H60N7O17P3S, charge -4; SMILES CCCCCCCCCC/C=C\CCCC(=O)SCCNC(=O)CCNC(=O)[C@H](O)C(C)(C)COP(=O)([O-])OP(=O)([O-])OC[C@H]1O[C@@H](n2cnc3c(N)ncnc32)[C@H](O)[C@@H]1OP(=O)([O-])[O-]
- acetyl-CoA [acetyl-CoA(4−)]: CHEBI:57288; formula C23H34N7O17P3S, charge -4; SMILES CC(=O)SCCNC(=O)CCNC(=O)[C@H](O)C(C)(C)COP(=O)([O-])OP(=O)([O-])OC[C@H]1O[C@@H](n2cnc3c(N)ncnc32)[C@H](O)[C@@H]1OP(=O)([O-])[O-]
Reaction SMILES (left to right): CCCCCCCCCC/C=C\CCCC(=O)CC(=O)SCCNC(=O)CCNC(=O)[C@H](O)C(C)(C)COP(=O)([O-])OP(=O)([O-])OC[C@H]1O[C@@H](N2C=NC3=C2N=CN=C3N)[C@H](O)[C@@H]1OP(=O)([O-])[O-].CC(C)(COP(=O)([O-])OP(=O)([O-])OC[C@H]1O[C@@H](N2C=NC3=C2N=CN=C3N)[C@H](O)[C@@H]1OP(=O)([O-])[O-])[C@@H](O)C(=O)NCCC(=O)NCCS>>CCCCCCCCCC/C=C\CCCC(=O)SCCNC(=O)CCNC(=O)[C@H](O)C(C)(C)COP(=O)([O-])OP(=O)([O-])OC[C@H]1O[C@@H](N2C=NC3=C2N=CN=C3N)[C@H](O)[C@@H]1OP(=O)([O-])[O-].CC(=O)SCCNC(=O)CCNC(=O)[C@H](O)C(C)(C)COP(=O)([O-])OP(=O)([O-])OC[C@H]1O[C@@H](N2C=NC3=C2N=CN=C3N)[C@H](O)[C@@H]1OP(=O)([O-])[O-]
Status: preliminary, chemically balanced.
Gene Ontology function: GO:0003988 acetyl-CoA C-acyltransferase activity
Comment: Inferred from experimental evidence in parent RHEA:78899.
Specific form of: a long-chain fatty acyl-CoA + acetyl-CoA = a long-chain 3-oxo-fatty acyl-CoA + CoA (RHEA:78899)

Enzymes curated in Swiss-Prot (11 proteins, 6 organisms):
- Bos taurus (Bovine): HADHB, Trifunctional enzyme subunit beta, mitochondrial (O46629; physiological direction left-to-right; by similarity)
- Homo sapiens (Human): ACAA1, 3-ketoacyl-CoA thiolase, peroxisomal (P09110; physiological direction left-to-right; curator inference; PMID:2882519); HADHB, Trifunctional enzyme subunit beta, mitochondrial (P55084; physiological direction left-to-right; curator inference; PMID:1550553, PMID:38372965)
- Macaca fascicularis (Crab-eating macaque) (Cynomolgus monkey): HADHB, Trifunctional enzyme subunit beta, mitochondrial (Q8HXX4; physiological direction left-to-right; by similarity)
- Mus musculus (Mouse): Acaa1b, 3-ketoacyl-CoA thiolase B, peroxisomal (Q8VCH0; physiological direction left-to-right; by similarity); Acaa1a, 3-ketoacyl-CoA thiolase A, peroxisomal (Q921H8; physiological direction left-to-right; by similarity); Hadhb, Trifunctional enzyme subunit beta, mitochondrial (Q99JY0; physiological direction left-to-right; by similarity)
- Pan troglodytes (Chimpanzee): HADHB, Trifunctional enzyme subunit beta, mitochondrial (Q5R1W7; physiological direction left-to-right; by similarity)
- Rattus norvegicus (Rat): Acaa1b, 3-ketoacyl-CoA thiolase B, peroxisomal (P07871; physiological direction left-to-right; by similarity); Acaa1a, 3-ketoacyl-CoA thiolase A, peroxisomal (P21775; physiological direction left-to-right; by similarity); Hadhb, Trifunctional enzyme subunit beta, mitochondrial (Q60587; physiological direction left-to-right; by similarity)

Literature: PMID:26474213
